Reaction: octanoyl-CoA [side 1] + H(+) [side 2] + ADP [side 2] + phosphate [side 2] = octanoyl-CoA [side 2] + ATP [side 2] + H2O [side 2]
Mass and charge balanced. Transport between compartments.
Compounds:
- octanoyl-CoA (MNXM1093479; chebi:57386), C29H46N7O17P3S, charge -4, SMILES CCCCCCCC(=O)SCCNC(=O)CCNC(=O)[C@H](O)C(C)(C)COP(=O)([O-])OP(=O)([O-])OC[C@H]1O[C@@H](N2C=NC3=C2N=CN=C3N)[C@H](O)[C@@H]1OP(=O)([O-])[O-]
- H(+) (MNXM1; mnx:PROTON), H, charge 1, SMILES [H+]
- ADP (MNXM40333; chebi:456216), C10H12N5O10P2, charge -3, SMILES NC1=NC=NC2=C1N=CN2[C@@H]1O[C@H](COP(=O)([O-])OP(=O)([O-])[O-])[C@@H](O)[C@H]1O
- phosphate (MNXM9; chebi:43474), HO4P, charge -2, SMILES [H]OP(=O)([O-])[O-]
- ATP (MNXM3; chebi:30616), C10H12N5O13P3, charge -4, SMILES NC1=NC=NC2=C1N=CN2[C@@H]1O[C@H](COP(=O)([O-])OP(=O)([O-])OP(=O)([O-])[O-])[C@@H](O)[C@H]1O
- H2O (WATER; mnx:WATER), H2O, charge 0, SMILES [H]O[H]

The same reaction in each source database:
- ModelSEED: H2O [inside] + ATP [inside] + Octanoyl-CoA [inside] = ADP [inside] + Phosphate [inside] + H+ [outside] + Octanoyl-CoA [outside]

Names: ATP phosphohydrolase (fatty-acyl-CoA-transporting); 3.6.3.47-RXN.ce.soyexp.CPD-196_CPD-196; Fatty-acyl-CoA-transporting ATPase; fatty-acyl-CoA-transporting ATPase; 3.6.3.47-RXN.cx.brachyexp.CPD-196_CPD-196
EC numbers: 3.6.3.47 (Transferred entry: 7.6.2.4)
Source identifiers: ModelSEED rxn27595, ModelSEED rxn27609
MetaNetX MNXR178093
